PDE6C (Homo sapiens): relations recorded in KEGG
The pairs below are inferred automatically from reactions and complexes. Any citations are for those, not for the pair itself.

PDE6C catalyses a step that precedes the step catalysed by ACSL4; ACSM5; ACSS2; ADPGK; ASNS; ASS1; CARNS1; FBP1; HLCS; LIPT1; NADSYN1; PPCS; SEPHS1; SLC27A5.